MNXR195656: D-Glycerate:NADP+ oxidoreductase (carboxylating)

Reaction: (R)-glycerate (MNXM1136254) + CO2 (MNXM13) + NADP(+) (MNXM5) = Oxaloglycolate (MNXM1369025) + 2 H(+) (MNXM1) + NADPH (MNXM738702)
Mass and charge balanced.
EC numbers: 1.1.1.92 (oxaloglycolate reductase (decarboxylating))

The same reaction in each source database:
- ModelSEED rxn01284 (D-Glycerate:NADP+ oxidoreductase (carboxylating); D-glycerate:NAD(P)+ oxidoreductase (carboxylating); R01750; oxaloglycolate reductase (decarboxylating)): NADP + CO2 + Glycerate = NADPH + 2 H+ + Oxaloglycolate
